MNXR146795: CTP:N-acylneuraminate cytidylyltransferase Aminosugars metabolism

Reaction: CTP + N-glycoloylneuraminate = CMP-N-glycoloyl-beta-neuraminate + diphosphate
Mass and charge balanced.
Compounds:
- CTP (MNXM1103718; chebi:37563), C9H12N3O14P3, charge -4, SMILES NC1=NC(=O)N([C@@H]2O[C@H](COP(=O)([O-])OP(=O)([O-])OP(=O)([O-])[O-])[C@@H](O)[C@H]2O)C=C1
- N-glycoloylneuraminate (MNXM1106131; chebi:29025), C11H18NO10, charge -1, SMILES O=C(CO)N[C@H]1[C@H]([C@H](O)[C@H](O)CO)OC(O)(C(=O)[O-])C[C@@H]1O
- CMP-N-glycoloyl-beta-neuraminate (MNXM1104124; chebi:58376), C20H29N4O17P, charge -2, SMILES NC1=NC(=O)N([C@@H]2O[C@H](COP(=O)([O-])O[C@@]3(C(=O)[O-])C[C@H](O)[C@@H](NC(=O)CO)[C@H]([C@H](O)[C@H](O)CO)O3)[C@@H](O)[C@H]2O)C=C1
- diphosphate (MNXM11; chebi:33019), HO7P2, charge -3, SMILES [H]OP(=O)([O-])OP(=O)([O-])[O-]
EC numbers: 2.7.7.43 (N-acylneuraminate cytidylyltransferase)

The same reaction in each source database:
- BiGG r0668 (CTP:N-acylneuraminate cytidylyltransferase Aminosugars metabolism): Diphosphate + (2R,4S,5R,6R)-2-[({[(2R,3S,4R,5R)-5-(4-amino-2-oxo-1,2-dihydropyrimidin-1-yl)-3,4-dihydroxyoxolan-2-yl]methoxy}phosphinato)oxy]-4-hydroxy-5-(2-hydroxyacetamido)-6-[(1R,2R)-1,2,3-trihydroxypropyl]oxane-2-carboxylate = CTP C9H12N3O14P3 + NeuNGc
- KEGG R04215 (CTP:N-glycoloylneuraminate cytidylyltransferase): CTP + N-Glycoloyl-neuraminate <=> Diphosphate + CMP-N-glycoloylneuraminate
- SABIO-RK 3928: CTP + N-Glycoloyl-neuraminate = Diphosphate + CMP-N-glycoloylneuraminate
- ModelSEED rxn02943 (CTP:N-glycoloylneuraminate cytidylyltransferase; R04215): CTP + NeuNGc = PPi + H+ + CMP-NeuNGc
- VMH r0668: CTP + NeuNGc => Diphosphate + (2R,4S,5R,6R)-2-[({[(2R,3S,4R,5R)-5-(4-amino-2-oxo-1,2-dihydropyrimidin-1-yl)-3,4-dihydroxyoxolan-2-yl]methoxy}phosphinato)oxy]-...
